Relations of Homo sapiens MIA2 in Comparative Toxicogenomics Database, through Pathway Commons
This database curates links between chemicals and genes. Its gene-to-gene pairs are inferred by rule, often only because both genes are linked to the same chemical, so the cited papers may not show a direct effect.

MIA2 has its expression controlled by INS [PMID 28628672].
MIA2 is affected by (+)-catechin [PMID 24763279]; 2,3,7,8-tetrachlorodibenzodioxine [PMID 20106945, 21632981, 33387578]; 3-isobutyl-1-methyl-7H-xanthine [PMID 28628672]; 8-Br-cAMP [PMID 22079614]; CGP 52608 [PMID 28238834]; Copper [PMID 20971185]; Resveratrol [PMID 23557933]; Zinc deficiency [PMID 18356318]; aflatoxin B1 [PMID 20106945, 22100608, 27153756]; aristolochic acid A [PMID 33212167]; bisphenol A [PMID 28628672, 30816183, 30903817, 32145629]; butanal [PMID 26079696]; caffeine [PMID 35688186]; clorgyline [PMID 19691856]; cobalt dichloride [PMID 19376846]; copper(II) sulfate [PMID 19549813]; coumarin [PMID 35688186]; cyclosporin A [PMID 20106945, 25562108, 27989131]; dexamethasone [PMID 28628672]; dicrotophos [PMID 28302478]; glycidyl methacrylate [PMID 36641056]; hydrogen peroxide [PMID 12414654]; indometacin [PMID 28628672]; leflunomide [PMID 28988120]; menadione [PMID 12414654].
MIA2 is affected by paracetamol [PMID 26690555]; polychlorobiphenyl [PMID 21334430]; quercetin [PMID 21632981]; silicon dioxide [PMID 25895662]; sodium arsenite [PMID 28595984, 29301061, 34032870]; sulforaphane [PMID 31838189]; sunitinib [PMID 31533062]; tert-butyl hydroperoxide [PMID 12414654]; trichostatin A [PMID 24935251]; valproic acid [PMID 29154799].
MIA2 is in a complex with RORA.